Pathway figure: Mechanism by which intestinal microbiota regulates intestinal mucosal injury through STING pathways
Paper: Important Role of Intestinal Microbiota in Chemotherapy-induced Diarrhea and Therapeutics. Wanrou Jiang, et al. J Cancer. 2025;16(2). PMC11685696, F3
Possible Homo sapiens genes, matched automatically to the figure's text: CGAS, IRF3, TBK1

Caption: The mechanism by which intestinal microbiota regulates intestinal mucosal injury through STING pathways. A. Lactobacillus rhamnosus GG alleviates radiation-induced intestinal injury by modulating intestinal immunity and remodeling intestinal microbiota. Ref 54. Copyright © 2024 Elsevier GmbH. B. Intratumoral accumulation of gut microbiota facilitates CD47-based immunotherapy via STING signaling. Ref 55. ©Shi Y et al. Originally published in JOURNAL NAME. https://doi.org/10.1084/jem.20192282
